A compound

## Properties
  Formula: C28H45N2O22R

## Reactions
  CMP-N-acetylneuraminate + alpha-N-Acetylneuraminyl-2,3-beta-D-galactosyl-R <=> CMP + this compound (R04564, EC 2.4.3.8)

This compound is alpha-N-Acetylneuraminyl-2,8-alpha-N-acetylneuraminyl-2,3-beta-D-galactosyl-R.
KEGG compound C04887

## Comment
  Generic compound in reaction hierarchy

## Cross-references
  PubChem: 7439
  ChEBI: 17483
